Propanoate metabolism in Plasmodium cynomolgi strain B
Subsystem of iAM_Pc455, a genome-scale metabolic model of Plasmodium cynomolgi strain B. It holds 1 reaction and 1 gene.
The model file names no subsystems; reactions are grouped by the subsystem or pathway that their identifiers have in BiGG, VMH, KEGG or MetaCyc, so a group may be only a fragment of its pathway.

1. Acetyl-CoA synthase (propionate) (ACS2), EC 6.2.1.17
   ATP + Coenzyme A + Propionate (n-C3:0) -> AMP + Propanoyl-CoA + Diphosphate  (cytosol)
   Genes: PCYB_113020
   MetaNetX MNXR95222